Mitochondrial biogenesis
Parkinson's Disease Map. Organism: Homo sapiens.

Interactions:
1. PPARGC1A {acetylated, phosphorylated at T295, phosphorylated at T299} [nucleus] => PPARGC1A {ubiquitinated, phosphorylated at T295, phosphorylated at T299} [neuron] (catalysed by SCF-Cdc4 ubiquitin ligase complex (FBXW7:SCF-Cdc4 complex) [neuron]; inhibited by NDN [neuron]; PMID 26971449, 18198341)
2. PPARGC1A {ubiquitinated, phosphorylated at T295, phosphorylated at T299} [neuron] => (degraded) (catalysed by UPS [neuron]; PMID 18198341)
3. ZNF746 {ubiquitinated} [neuron] => (degraded) (catalysed by UPS [neuron]; PMID 21376232)
4. AMPK {active} [neuron] activates SIRT1 {active} [nucleus] (PMID 19262508, 21658599)
5. AMPK {active} [neuron] inhibits GSK3B [nucleus] (PMID 19262508, 21658599)
6. PPARGC1A {acetylated} [nucleus] => PPARGC1A {acetylated, phosphorylated at T177, phosphorylated at S538} [nucleus] (catalysed by AMPK {active} [neuron]; PMID 19276888, 19019695, 19262508, 17609368)
7. PPARGC1A {acetylated, phosphorylated at T177, phosphorylated at S538} [nucleus] + NAD(+) [nucleus] => PPARGC1A {phosphorylated at T177, phosphorylated at S538, active} [nucleus] (catalysed by SIRT1 {active} [nucleus]; PMID 15716268, 17347648, 21888529, 19542216, 24093018, 21658599, 21984601, 24582596)
8. PPARGC1A {phosphorylated at T177, phosphorylated at S538, active} [nucleus] + NRF1 [nucleus] => TF NRF1 (PPARGC1A {phosphorylated at T295, active}:NRF1) {active} [nucleus] (association; PMID 18391175)
9. PPARGC1A {phosphorylated at T177, phosphorylated at S538, active} [nucleus] + MEF2D {active} [nucleus] => TF MEF2D (MEF2D:PPARGC1A {phosphorylated at T295, active}) {active} [nucleus] (association; PMID 18391175)
10. PPARGC1A {phosphorylated at T177, phosphorylated at S538, active} [nucleus] => (degraded) (uncertain step; possibly catalysed by CAPN1 [neuron]; PMID 18718443)
11. PPARGC1A {phosphorylated at T177, phosphorylated at S538, active} [nucleus] + MEF2C {active} [nucleus] => TF MEF2C (PPARGC1A {phosphorylated at T295, active}:MEF2C {active}) {active} [nucleus] (association; PMID 11274399)
12. PPARGC1A {phosphorylated at T177, phosphorylated at S538, active} [nucleus] + ESRRA [nucleus] => TF ERRa (PPARGC1A {phosphorylated at T295, active}:ESRRA) {active} [nucleus] (association; PMID 20661474, 21454513, 21658599)
13. PPARGC1A {phosphorylated at T177, phosphorylated at S538, active} [nucleus] + PPARA [nucleus] => TF PPARA (PPARGC1A {phosphorylated at T295, active}:PPARA) {active} [nucleus] (association; PMID 17108241, 18292238, 19773550, 18707016, 17306620, 12189208, 17167475, 10669761, 17018837, 17259669)
14. PPARGC1A {phosphorylated at T177, phosphorylated at S538, active} [nucleus] activates mitochondrial biogenesis [nucleus] (PMID 21289221, 21179059)
15. PPARGC1A {phosphorylated at T177, phosphorylated at S538, active} [nucleus] + acetyl-CoA [nucleus] => PPARGC1A {acetylated, phosphorylated at T177, phosphorylated at S538} [nucleus] (catalysed by KAT2A [nucleus]; PMID 21289221, 17347648, 21888529, 19542216)
16. PPARGC1A {phosphorylated at T177, phosphorylated at S538, active} [nucleus] + GABPA [nucleus] => TF NRF2 (PPARGC1A {phosphorylated at T295, active}:GABPA) {active} [nucleus] (association; PMID 12031478)
17. PPARGC1A {phosphorylated at T177, phosphorylated at S538, active} [nucleus] + YY1 [nucleus] => TF YY1 (PPARGC1A {phosphorylated at T295, active}:YY1) {active} [nucleus] (association; catalysed by mTORC1 [nucleus]; PMID 18046414)
18. TF NRF1 (PPARGC1A {phosphorylated at T295, active}:NRF1) {active} [nucleus] activates SDHD mRNA [nucleus] (PMID 12031478)
19. TF NRF1 (PPARGC1A {phosphorylated at T295, active}:NRF1) {active} [nucleus] activates TOMM20 mRNA [nucleus] (PMID 18077450)
20. TF NRF1 (PPARGC1A {phosphorylated at T295, active}:NRF1) {active} [nucleus] activates COX5B mRNA [nucleus] (PMID 18077450)
21. TF NRF1 (PPARGC1A {phosphorylated at T295, active}:NRF1) {active} [nucleus] activates TFAM mRNA [nucleus] (PMID 18391175)
22. TF NRF1 (PPARGC1A {phosphorylated at T295, active}:NRF1) {active} [nucleus] activates COX6C mRNA [nucleus] (PMID 18077450)
23. TF NRF1 (PPARGC1A {phosphorylated at T295, active}:NRF1) {active} [nucleus] activates COX4I1 mRNA [nucleus] (PMID 18077450)
24. TF NRF1 (PPARGC1A {phosphorylated at T295, active}:NRF1) {active} [nucleus] activates VDAC1 mRNA [nucleus] (PMID 18077450)
25. TF NRF1 (PPARGC1A {phosphorylated at T295, active}:NRF1) {active} [nucleus] activates COX8A mRNA [nucleus] (PMID 18077450)
26. TF NRF1 (PPARGC1A {phosphorylated at T295, active}:NRF1) {active} [nucleus] activates POLRMT mRNA [nucleus] (PMID 18391175)
27. TF NRF1 (PPARGC1A {phosphorylated at T295, active}:NRF1) {active} [nucleus] activates COX7C mRNA [nucleus] (PMID 18077450)
28. TF NRF1 (PPARGC1A {phosphorylated at T295, active}:NRF1) {active} [nucleus] activates COX6B1 mRNA [nucleus] (PMID 18077450)
29. TF NRF1 (PPARGC1A {phosphorylated at T295, active}:NRF1) {active} [nucleus] activates COX7B mRNA [nucleus] (PMID 18077450)
30. TF NRF1 (PPARGC1A {phosphorylated at T295, active}:NRF1) {active} [nucleus] activates ATP5F1C mRNA [nucleus] (PMID 12031478)
31. TF NRF1 (PPARGC1A {phosphorylated at T295, active}:NRF1) {active} [nucleus] activates SDHC mRNA [nucleus] (PMID 12031478)
32. TF NRF1 (PPARGC1A {phosphorylated at T295, active}:NRF1) {active} [nucleus] activates SDHB mRNA [nucleus] (PMID 12031478)
33. TF NRF1 (PPARGC1A {phosphorylated at T295, active}:NRF1) {active} [nucleus] activates COX6A1 mRNA [nucleus] (PMID 18077450)
34. TF NRF1 (PPARGC1A {phosphorylated at T295, active}:NRF1) {active} [nucleus] activates COX5A mRNA [nucleus] (PMID 18077450)
35. TF NRF1 (PPARGC1A {phosphorylated at T295, active}:NRF1) {active} [nucleus] activates TFB1M mRNA [nucleus] (PMID 18077450, 18391175)
36. TF NRF1 (PPARGC1A {phosphorylated at T295, active}:NRF1) {active} [nucleus] activates TFB2M mRNA [nucleus] (PMID 18077450, 18391175)
37. TF NRF1 (PPARGC1A {phosphorylated at T295, active}:NRF1) {active} [nucleus] activates CYCS mRNA [nucleus] (PMID 12031478)
38. TF NRF1 (PPARGC1A {phosphorylated at T295, active}:NRF1) {active} [nucleus] activates SURF1 mRNA [nucleus] (PMID 18077450)
39. TF NRF1 (PPARGC1A {phosphorylated at T295, active}:NRF1) {active} [nucleus] activates COX7A2 mRNA [nucleus] (PMID 18077450)
40. SDHD mRNA [nucleus] activates complex II [nucleus] (PMID 12031478)
41. complex II [nucleus] activates mitochondrial biogenesis [nucleus] (PMID 12031478)
42. TOMM20 mRNA [nucleus] activates mitochondrial transport [nucleus] (PMID 18077450)
43. COX5B mRNA [nucleus] activates complex IV [nucleus] (PMID 18077450)
44. complex IV [nucleus] activates mitochondrial biogenesis [nucleus] (PMID 21179059)
45. TFAM mRNA [nucleus] activates mitochondrial transcription [nucleus] (PMID 18391175)
46. COX6C mRNA [nucleus] activates complex IV [nucleus] (PMID 18077450)
47. COX4I1 mRNA [nucleus] activates complex IV [nucleus] (PMID 18077450)
48. VDAC1 mRNA [nucleus] activates mitochondrial transport [nucleus] (PMID 18077450)
49. COX8A mRNA [nucleus] activates complex IV [nucleus] (PMID 18077450)
50. POLRMT mRNA [nucleus] activates mitochondrial transcription [nucleus] (PMID 18391175)
51. COX7C mRNA [nucleus] activates complex IV [nucleus] (PMID 18077450)
52. COX6B1 mRNA [nucleus] activates complex IV [nucleus] (PMID 18077450)
53. COX7B mRNA [nucleus] activates complex IV [nucleus] (PMID 18077450)
54. ATP5F1C mRNA [nucleus] activates complex V [nucleus] (PMID 12031478)
55. complex V [nucleus] activates mitochondrial biogenesis [nucleus] (PMID 12031478)
56. SDHC mRNA [nucleus] activates complex II [nucleus] (PMID 12031478)
57. SDHB mRNA [nucleus] activates complex II [nucleus] (PMID 12031478)
58. COX6A1 mRNA [nucleus] activates complex IV [nucleus] (PMID 18077450)
59. COX5A mRNA [nucleus] activates complex IV [nucleus] (PMID 18046414)
60. COX5A mRNA [nucleus] activates complex IV [nucleus] (PMID 18077450)
61. TFB1M mRNA [nucleus] activates mitochondrial transcription [nucleus] (PMID 18391175)
62. TFB2M mRNA [nucleus] activates mitochondrial transcription [nucleus] (PMID 18391175)
63. CYCS mRNA [nucleus] activates mitochondrial biogenesis [nucleus] (PMID 12031478)
64. CYCS mRNA [nucleus] activates mitochondrial biogenesis [nucleus] (PMID 18046414)
65. SURF1 mRNA [nucleus] activates mitochondrial transport [nucleus] (PMID 18077450)
66. COX7A2 mRNA [nucleus] activates complex IV [nucleus] (PMID 18077450)
67. TF MEF2C (PPARGC1A {phosphorylated at T295, active}:MEF2C {active}) {active} [nucleus] activates PPARGC1A mRNA [nucleus] (PMID 24290359)
68. PPARGC1A mRNA [nucleus] activates PPARGC1A {phosphorylated at T177, phosphorylated at S538, active} [nucleus]
69. TF ERRa (PPARGC1A {phosphorylated at T295, active}:ESRRA) {active} [nucleus] activates SIRT3 mRNA [nucleus] (PMID 20661474, 21658599)
70. TF ERRa (PPARGC1A {phosphorylated at T295, active}:ESRRA) {active} [nucleus] activates fatty acid oxidation [nucleus] (PMID 12031478)
71. SIRT3 mRNA [nucleus] activates mitochondrial biogenesis [nucleus] (PMID 20661474)
72. TF PPARA (PPARGC1A {phosphorylated at T295, active}:PPARA) {active} [nucleus] activates fatty acid oxidation [nucleus] (PMID 12031478, 27299292)
73. TF NRF2 (PPARGC1A {phosphorylated at T295, active}:GABPA) {active} [nucleus] activates COX5A mRNA [nucleus] (PMID 16126350)
74. TF NRF2 (PPARGC1A {phosphorylated at T295, active}:GABPA) {active} [nucleus] activates COX8A mRNA [nucleus] (PMID 16126350)
75. TF NRF2 (PPARGC1A {phosphorylated at T295, active}:GABPA) {active} [nucleus] activates SDHB mRNA [nucleus] (PMID 12031478)
76. TF NRF2 (PPARGC1A {phosphorylated at T295, active}:GABPA) {active} [nucleus] activates SDHC mRNA [nucleus] (PMID 12031478)
77. TF NRF2 (PPARGC1A {phosphorylated at T295, active}:GABPA) {active} [nucleus] activates COX4I1 mRNA [nucleus] (PMID 16126350)
78. TF NRF2 (PPARGC1A {phosphorylated at T295, active}:GABPA) {active} [nucleus] activates COX6B1 mRNA [nucleus] (PMID 16126350)
79. TF NRF2 (PPARGC1A {phosphorylated at T295, active}:GABPA) {active} [nucleus] activates COX5B mRNA [nucleus] (PMID 16126350)
80. TF NRF2 (PPARGC1A {phosphorylated at T295, active}:GABPA) {active} [nucleus] activates COX7A2 mRNA [nucleus] (PMID 16126350)
81. TF NRF2 (PPARGC1A {phosphorylated at T295, active}:GABPA) {active} [nucleus] activates SDHD mRNA [nucleus] (PMID 12031478)
82. TF NRF2 (PPARGC1A {phosphorylated at T295, active}:GABPA) {active} [nucleus] activates COX6A1 mRNA [nucleus] (PMID 16126350)
83. TF NRF2 (PPARGC1A {phosphorylated at T295, active}:GABPA) {active} [nucleus] activates COX6C mRNA [nucleus] (PMID 16126350)
84. TF NRF2 (PPARGC1A {phosphorylated at T295, active}:GABPA) {active} [nucleus] activates ATP5F1B mRNA [nucleus] (PMID 12031478)
85. TF NRF2 (PPARGC1A {phosphorylated at T295, active}:GABPA) {active} [nucleus] activates COX7B mRNA [nucleus] (PMID 16126350)
86. TF NRF2 (PPARGC1A {phosphorylated at T295, active}:GABPA) {active} [nucleus] activates COX7C mRNA [nucleus] (PMID 16126350)
87. ATP5F1B mRNA [nucleus] activates complex V [nucleus] (PMID 12031478)
88. TF YY1 (PPARGC1A {phosphorylated at T295, active}:YY1) {active} [nucleus] activates UCP2 mRNA [nucleus] (PMID 18046414)
89. TF YY1 (PPARGC1A {phosphorylated at T295, active}:YY1) {active} [nucleus] activates IDH3A mRNA [nucleus] (PMID 18046414)
90. TF YY1 (PPARGC1A {phosphorylated at T295, active}:YY1) {active} [nucleus] activates CYCS mRNA [nucleus] (PMID 18046414)
91. TF YY1 (PPARGC1A {phosphorylated at T295, active}:YY1) {active} [nucleus] activates NDUFS8 mRNA [nucleus] (PMID 18046414)
92. TF YY1 (PPARGC1A {phosphorylated at T295, active}:YY1) {active} [nucleus] activates IDH3B mRNA [nucleus] (PMID 18046414)
93. TF YY1 (PPARGC1A {phosphorylated at T295, active}:YY1) {active} [nucleus] activates IDH3G mRNA [nucleus] (PMID 18046414)
94. TF YY1 (PPARGC1A {phosphorylated at T295, active}:YY1) {active} [nucleus] activates COX5A mRNA [nucleus] (PMID 18046414)
95. TF YY1 (PPARGC1A {phosphorylated at T295, active}:YY1) {active} [nucleus] activates ATP5MC1 mRNA [nucleus] (PMID 18046414)
96. PPARGC1A {acetylated} [nucleus] => PPARGC1A {acetylated, phosphorylated at T295, phosphorylated at T299} [nucleus] (catalysed by GSK3B [nucleus], MAPK p38 [nucleus]; PMID 18198341)
97. PROX1 [neuron] inhibits PPARGC1A {phosphorylated at T177, phosphorylated at S538, active} [nucleus] (PMID 20194433)
98. ZNF746 [neuron] => ZNF746 {ubiquitinated} [neuron] (catalysed by PRKN [neuron], PINK1 [neuron]; PMID 28122242, 21376232, 26377470)
99. ZNF746 [neuron] => ZNF746 [nucleus] (uncertain step; PMID 21376232)
100. ZNF746 [nucleus] inhibits PPARGC1A mRNA [nucleus] (PMID 21376232)
101. PARP1 [nucleus] => PARP1 [nucleus] (catalysed by DNA damage [nucleus]; PMID 25881554, 24232095, 21390294)
102. PARP1 [nucleus] activates NAD depletion [nucleus] (PMID 20181594, 21390294)
103. NAD depletion [nucleus] inhibits NAD(+) [nucleus] (PMID 25881554, 24093018, 21390294)
104. SNCA [nucleus] may inhibit PPARGC1A {phosphorylated at T177, phosphorylated at S538, active} [nucleus] (PMID 22705949)
105. SNCA [nucleus] inhibits PPARGC1A mRNA [nucleus] (PMID 22705949)
106. MEF2C {active} [nucleus] => MEF2C {SNO} [nucleus] (requires SNCA {mutated A53T} [nucleus], RNS [nucleus], NO [nucleus]; PMID 24290359)
107. MEF2C {active} [nucleus] => MEF2C {SOH} [nucleus] (requires SNCA {mutated A53T} [nucleus], ROS [nucleus]; PMID 24290359)
108. autophagy [nucleus] activates MEF2D {active} [nucleus] (PMID 19119233)
109. MEF2D {active} [nucleus] => MEF2D {phosphorylated} [nucleus] (catalysed by CDK5 [nucleus]; PMID 16407541, 22661957)
110. ESRRA [nucleus] inhibits PPARGC1A {phosphorylated at T177, phosphorylated at S538, active} [nucleus] (PMID 15337744, 12397057, 16267049, 12181319)
111. SLC25A14 gene [nucleus] => SLC25A14 mRNA [nucleus] (transcription; requires PARK7 {active} [neuron]; PMID 21068725)
112. SLC25A14 mRNA [nucleus] => SLC25A14 [neuron] (translation; PMID 21068725)
113. SLC25A14 [neuron] => SLC25A14 [mitochondrial matrix] (PMID 21068725)
114. H+ [mitochondrion] => H+ [mitochondrial matrix] (transport; requires SLC25A27 [mitochondrial matrix], SLC25A14 [mitochondrial matrix]; PMID 15738989)
115. H+ [mitochondrial matrix] + ubiquinol [mitochondrial matrix] + CYCS {oxidized} [mitochondrial matrix] => H+ [mitochondrion] + ubiquinone [mitochondrial matrix] + CYCS {reduced} [mitochondrial matrix] (catalysed by complex III (UQCRQ:UQCR10:heme b:MT-CYB:UQCRB:BCS1L:iron-sulfur subunit (UQCRFS1:iron-sulfur cluster):UQCRH:UQCRC1:UQCR11:UQCRC2:UQCRFS1P1) [mitochondrial matrix], CHCHD2:CYCS {reduced}:GHITM [mitochondrial matrix]; inhibited by myxothiazol [mitochondrial matrix]; PMID 19427899, 28589937)
116. H+ [mitochondrial matrix] + O2 [mitochondrial matrix] + CYCS {reduced} [mitochondrial matrix] => H+ [mitochondrion] + H2O [mitochondrial matrix] + CYCS {oxidized} [mitochondrial matrix] (catalysed by complex IV (COX5B:MT-CO1:COX4I1:COX7A2L:COX7A2:COX7B:COX4I2:COX6A1:COX5A:MT-CO2:MT-CO3:COX8A:COX7A1:COX7C:COX6A2) [mitochondrial matrix]; PMID 16199211)
117. H+ [mitochondrial matrix] activates mitochondrial depolarization [mitochondrion] (PMID 15738989)
118. H+ [mitochondrial matrix] + NADH [mitochondrial matrix] + ubiquinone [mitochondrial matrix] => ubiquinol [mitochondrial matrix] + NAD(+) [mitochondrial matrix] + H+ [mitochondrion] (catalysed by complex I (NDUFC2:MT-ND4:MT-ND3:NDUFAF1:NDUFV3:NDUFC1:NDUFV1:MT-ND1:MT-ND4L:MT-ND2:Fe-S protein (NDUFS5:NDUFS4:NDUFS2:NDUFS1:NDUFS7:NDUFS6:NDUFS8:NDUFS3):MT-ND6:NDUFV2:alpha subcomplex (NDUFA11:NDUFA1:NDUFA4:NDUFA13:NDUFA12:NDUFA5:NDUFA3:NDUFA2:NDUFA6:NDUFA10 {phosphorylated at S250}:NDUFA9:NDUFA8:NDUFA7):MT-ND5:beta subcomplex (NDUFB6:NDUFB11:NDUFB8:NDUFB4:NDUFB9:NDUFB7:NDUFB2:NDUFB10:NDUFB5:NDUFB3:NDUFB1):NDUFAB1) {active} [mitochondrial matrix]; inhibited by rotenone [mitochondrial matrix], SNCA [mitochondrial matrix], SNCA {mutated A53T} [mitochondrial matrix]; PMID 18245082, 19427899, 20053987, 20887775)
119. complex II (SDHD:SDHC:flavoprotein (SDHA:FADH2):Fe-S protein (Fe-S cluster:SDHB)) [mitochondrial matrix] + ubiquinone [mitochondrial matrix] => complex II (SDHC:SDHD:Fe-S protein (SDHB:Fe-S cluster):flavoprotein (SDHA:FAD)) [mitochondrial matrix] + ubiquinol [mitochondrial matrix] (catalysed by complex II (SDHD:SDHC:flavoprotein (SDHA:FADH2):Fe-S protein (Fe-S cluster:SDHB)) [mitochondrial matrix])
120. O2 [mitochondrion] => superoxide [mitochondrion] (catalysed by ubiquinol [mitochondrial matrix]; PMID 19427899)
121. superoxide [mitochondrion] activates UCP2 [mitochondrial matrix] (PMID 11780125)
122. superoxide [mitochondrion] + H+ [mitochondrion] => hydrogen peroxide [mitochondrion] (catalysed by SOD1 [mitochondrion]; PMID 19427899)
123. superoxide [mitochondrion] activates UCP3 [mitochondrial matrix] (PMID 11780125)
124. H+ [mitochondrion] => H+ [mitochondrial matrix] (transport; inhibited by purine nucleotide [mitochondrion]; possibly catalysed by unsaturated fatty acid [mitochondrion]; requires UCP2 [mitochondrial matrix], UCP3 [mitochondrial matrix]; PMID 11780125, 15738989)
125. complex II (SDHC:SDHD:Fe-S protein (SDHB:Fe-S cluster):flavoprotein (SDHA:FAD)) [mitochondrial matrix] + succinic acid [mitochondrial matrix] => complex II (SDHD:SDHC:flavoprotein (SDHA:FADH2):Fe-S protein (Fe-S cluster:SDHB)) [mitochondrial matrix] + fumaric acid [mitochondrial matrix] (catalysed by complex II (SDHC:SDHD:Fe-S protein (SDHB:Fe-S cluster):flavoprotein (SDHA:FAD)) [mitochondrial matrix]; PMID 16143825)
126. fumaric acid [mitochondrial matrix] activates TCA cycle [mitochondrial matrix]
127. H+ [mitochondrion] activates H+ [mitochondrion] (PMID 19427899)
128. ADP [mitochondrial matrix] + H+ [mitochondrion] => ATP [mitochondrial matrix] + H+ [mitochondrial matrix] (catalysed by complex V (ATP5MC3:ATP5IF1:ATP5PO:ATP5MF:F(0) (ATP5ME:MT-ATP8:ATP5PF:MT-ATP6:ATP5PD:ATP5MGL:ATP5PB:ATP5MG):ATP5MC2:F(1) (ATP5F1E:ATP5F1EP2:ATP5F1A:ATP5F1B:ATP5F1D:ATP5F1C):ATP5MC1) [mitochondrial matrix]; PMID 19427899, 15734681)
129. H+ [mitochondrion] inhibits mitochondrial depolarization [mitochondrion] (PMID 15738989)
130. SLC25A27 gene [nucleus] => SLC25A27 mRNA [nucleus] (transcription; requires PARK7 {active} [neuron]; PMID 21068725)
131. SLC25A27 mRNA [nucleus] => SLC25A27 [neuron] (translation; PMID 21068725)
132. SLC25A27 [neuron] => SLC25A27 [mitochondrial matrix] (PMID 21068725)
133. hypoxia [nucleus] may activate TF CHCHD2 (CHCHD2) {active} [nucleus] (PMID 25662902, 25315652, 23303788)
134. CHCHD2 [neuron] => TF CHCHD2 (CHCHD2) {active} [nucleus] (uncertain step; possibly catalysed by hypoxia [nucleus], ROS [neuron]; PMID 25662902, 25315652)
135. TF CHCHD2 (CHCHD2) {active} [nucleus] activates CHCHD2 mRNA [nucleus] (PMID 25662902)
136. TF CHCHD2 (CHCHD2) {active} [nucleus] activates COX4I2 mRNA [nucleus] (PMID 25662902, 23303788)
137. CHCHD2 [neuron] => CHCHD2 [mitochondrion] (catalysed by CHCHD4 [neuron]; PMID 25662902, 25315652)
138. CHCHD2 [mitochondrion] activates complex IV (COX5B:MT-CO1:COX4I1:COX7A2L:COX7A2:COX7B:COX4I2:COX6A1:COX5A:MT-CO2:MT-CO3:COX8A:COX7A1:COX7C:COX6A2) [mitochondrial matrix] (PMID 28589937, 25315652)
139. CCCP [neuron] activates mitochondrial depolarization [mitochondrion] (PMID 19029340)
140. peroxynitrite [neuron] activates membrane permeability [mitochondrion] (PMID 9308896)
141. membrane permeability [mitochondrion] activates mitochondrial dysfunction [mitochondrial matrix] (PMID 20045723)
142. mitochondrial dysfunction [mitochondrial matrix] activates ROS [mitochondrial matrix] (PMID 19427899)
143. ROS [mitochondrial matrix] activates mitochondrial depolarization [mitochondrion] (PMID 22889933)
144. ATP-sensitive K+ channel (KCNJ11:KCNJ8) [mitochondrial matrix] => ATP-sensitive K+ channel (KCNJ11:KCNJ8) [mitochondrial matrix] (inhibited by ATP [mitochondrion], Tiopronin [mitochondrion]; requires ROS [mitochondrial matrix]; catalysed by diazoxide [mitochondrion]; PMID 19427899, 18189325)
145. K+ [mitochondrion] => K+ [mitochondrial matrix] (transport; catalysed by ATP-sensitive K+ channel (KCNJ11:KCNJ8) [mitochondrial matrix]; PMID 18189325)
146. ATP-sensitive K+ channel (KCNJ11:KCNJ8) [mitochondrial matrix] activates mitochondrial depolarization [mitochondrion] (PMID 19427899)
147. NDUFA9 {acetylated} [mitochondrion] => NDUFA9 (catalysed by SIRT3 [mitochondrion]; PMID 18794531, 21658599, 24652937)
148. NDUFA10 [mitochondrion] => NDUFA10 {phosphorylated at S250} (catalysed by PINK1 {active} [mitochondrion]; PMID 24652937)
149. VPS26:VPS35:MUL1 (MUL1:VPS26A:VPS26B:VPS35) [mitochondrion] => VPS26:VPS35:MUL1 (MUL1:VPS35:VPS26B:VPS26A) [peroxisome] (transport; PMID 20619655)
150. SNCA [mitochondrial matrix] activates ROS [neuron] (PMID 18245082, 20053987)
151. ROS [neuron] activates PARK7 {active} [neuron] (PMID 20045723)
152. SNCA {mutated A53T} [mitochondrial matrix] activates ROS [neuron] (PMID 18245082, 20053987, 20887775)
153. complex II (flavoprotein (FAD:SDHA {acetylated}):SDHC:Iron sulfur protein (Fe-S cluster:SDHB):SDHD) {acetylated} [mitochondrial matrix] => complex II (SDHC:SDHD:Fe-S protein (SDHB:Fe-S cluster):flavoprotein (SDHA:FAD)) [mitochondrial matrix] (catalysed by SIRT3 [mitochondrial matrix]; PMID 20000467, 21658599)
154. O2 [mitochondrial matrix] => superoxide [mitochondrial matrix] (catalysed by complex III (UQCRQ:UQCR10:heme b:MT-CYB:UQCRB:BCS1L:iron-sulfur subunit (UQCRFS1:iron-sulfur cluster):UQCRH:UQCRC1:UQCR11:UQCRC2:UQCRFS1P1) [mitochondrial matrix]; PMID 19427899, 15262965)
155. O2 [mitochondrial matrix] => superoxide [mitochondrial matrix] (catalysed by complex I (NDUFC2:MT-ND4:MT-ND3:NDUFAF1:NDUFV3:NDUFC1:NDUFV1:MT-ND1:MT-ND4L:MT-ND2:Fe-S protein (NDUFS5:NDUFS4:NDUFS2:NDUFS1:NDUFS7:NDUFS6:NDUFS8:NDUFS3):MT-ND6:NDUFV2:alpha subcomplex (NDUFA11:NDUFA1:NDUFA4:NDUFA13:NDUFA12:NDUFA5:NDUFA3:NDUFA2:NDUFA6:NDUFA10 {phosphorylated at S250}:NDUFA9:NDUFA8:NDUFA7):MT-ND5:beta subcomplex (NDUFB6:NDUFB11:NDUFB8:NDUFB4:NDUFB9:NDUFB7:NDUFB2:NDUFB10:NDUFB5:NDUFB3:NDUFB1):NDUFAB1) {active} [mitochondrial matrix]; requires rotenone [mitochondrial matrix]; PMID 19427899, 15262965)
156. O2 [mitochondrial matrix] => superoxide [mitochondrial matrix] (requires myxothiazol [mitochondrial matrix]; PMID 19427899, 15262965)
157. superoxide [mitochondrial matrix] activates UCP2 [mitochondrial matrix] (PMID 15738989)
158. superoxide [mitochondrial matrix] activates UCP3 [mitochondrial matrix] (PMID 15738989)
159. CYCS {acetylated} [mitochondrial matrix] => CYCS {reduced} [mitochondrial matrix] (catalysed by SIRT5 [mitochondrial matrix]; PMID 18680753, 21658599)
160. Ca2+ [mitochondrial matrix] modulates ROS [mitochondrial matrix] (PMID 19427899)
161. HTRA2 [mitochondrion] => HTRA2 [mitochondrion] (transport; catalysed by HAX1:PARL [mitochondrion]; PMID 21326199, 18288109)
162. HTRA2 [mitochondrion] => HTRA2 {phosphorylated at S400, N:3, active} [mitochondrion] (catalysed by MAPK12 {active} [mitochondrion], MAPK14 {phosphorylated at T180, phosphorylated at Y182, active} [mitochondrion], ROS [mitochondrion], CDK5 [mitochondrion]; modulated by PINK1 {active} [mitochondrion]; PMID 17906618, 20385539, 22735187, 20012177, 21701498, 24709290, 22675361)
163. HTRA2 {phosphorylated at S400, N:3, active} [mitochondrion] => (degraded) (possibly catalysed by HTRA2 {mutated G399S} [mitochondrion], HTRA2 {mutated A141S} [mitochondrion]; PMID 15961413, 18790661, 18364387, 21163861, 25422467, 19118185)
164. HAX1 [mitochondrion] => (degraded) (catalysed by HTRA2 {phosphorylated at S400, N:3, active} [mitochondrion]; PMID 20467442)
165. HTRA2 {phosphorylated at S400, N:3, active} [mitochondrion] inhibits mt UPR [mitochondrion] (PMID 21628427, 19023330)
166. HTRA2 {phosphorylated at S400, N:3, active} [mitochondrion] activates chaperone-mediated protein folding [mitochondrion] (PMID 24288463, 21628427, 24116849)
167. mt UPR [mitochondrion] activates HSPD1 [mitochondrion] (PMID 21628427, 19023330)
168. mt UPR [mitochondrion] activates HSPE1 [mitochondrion] (PMID 21628427)
169. mt UPR [mitochondrion] activates HSPA9 [mitochondrion] (PMID 21628427)
170. HSPD1 [mitochondrion] activates chaperone-mediated protein folding [mitochondrion] (PMID 20385539, 21628427)
171. chaperone-mediated protein folding [mitochondrion] activates PINK1 {active} [mitochondrion] (PMID 25107473)
172. chaperone-mediated protein folding [mitochondrion] activates mitochondrial respiratory chain [mitochondrion] (PMID 20385539)
173. TRAP1 [mitochondrial matrix] => TRAP1 {phosphorylated} [mitochondrial matrix] (possibly catalysed by PINK1 {active} [mitochondrion]; PMID 17906618, 20385539, 23525905, 22735187, 20012177, 17579517)
174. PINK1 {active} [mitochondrion] + PRKN {ubiquitinated, active} [neuron] => PINK1:PRKN [neuron] (association; PMID 25107473)
175. PINK1 {active} [mitochondrion] activates PRKN {ubiquitinated, active} [neuron] (PMID 25107473)
176. TRAP1 {phosphorylated} [mitochondrial matrix] activates chaperone-mediated protein folding [mitochondrion] (PMID 20385539, 21878357, 22319455)
177. HSPE1 [mitochondrion] activates chaperone-mediated protein folding [mitochondrion] (PMID 20385539, 21628427)
178. HSPA9 [mitochondrion] activates chaperone-mediated protein folding [mitochondrion] (PMID 21628427)
179. OXPHOS assembly factors [mitochondrial matrix] activates complex I (NDUFC2:MT-ND4:MT-ND3:NDUFAF1:NDUFV3:NDUFC1:NDUFV1:MT-ND1:MT-ND4L:MT-ND2:Fe-S protein (NDUFS5:NDUFS4:NDUFS2:NDUFS1:NDUFS7:NDUFS6:NDUFS8:NDUFS3):MT-ND6:NDUFV2:alpha subcomplex (NDUFA11:NDUFA1:NDUFA4:NDUFA13:NDUFA12:NDUFA5:NDUFA3:NDUFA2:NDUFA6:NDUFA10 {phosphorylated at S250}:NDUFA9:NDUFA8:NDUFA7):MT-ND5:beta subcomplex (NDUFB6:NDUFB11:NDUFB8:NDUFB4:NDUFB9:NDUFB7:NDUFB2:NDUFB10:NDUFB5:NDUFB3:NDUFB1):NDUFAB1) {active} [mitochondrial matrix] (PMID 23149385)
180. OXPHOS assembly factors [mitochondrial matrix] modulates complex II (SDHC:SDHD:Fe-S protein (SDHB:Fe-S cluster):flavoprotein (SDHA:FAD)) [mitochondrial matrix] (PMID 23149385)
181. OXPHOS assembly factors [mitochondrial matrix] activates complex III (UQCRQ:UQCR10:heme b:MT-CYB:UQCRB:BCS1L:iron-sulfur subunit (UQCRFS1:iron-sulfur cluster):UQCRH:UQCRC1:UQCR11:UQCRC2:UQCRFS1P1) [mitochondrial matrix] (PMID 23149385)
182. OXPHOS assembly factors (CI (NDUFAF4:NDUFAF2:NDUFAF5:NDUFAF1:NDUFAF6:NDUFAF3:FOXRED1:ACAD9):CII (SDHAF1):CIII (BCS1L):Fe-S (BOLA3:ABCB7:NFU1:NUBPL):CIV (COX10:SCO1:COX14:SURF1:SCO2:TACO1:COX15:FASTKD2:LRPPRC):CV (TMEM70:ATPAF2)) [mitochondrial matrix] modulates complex IV (COX5B:MT-CO1:COX4I1:COX7A2L:COX7A2:COX7B:COX4I2:COX6A1:COX5A:MT-CO2:MT-CO3:COX8A:COX7A1:COX7C:COX6A2) [mitochondrial matrix] (PMID 23149385)
183. OXPHOS assembly factors (CI (NDUFAF4:NDUFAF2:NDUFAF5:NDUFAF1:NDUFAF6:NDUFAF3:FOXRED1:ACAD9):CII (SDHAF1):CIII (BCS1L):Fe-S (BOLA3:ABCB7:NFU1:NUBPL):CIV (COX10:SCO1:COX14:SURF1:SCO2:TACO1:COX15:FASTKD2:LRPPRC):CV (TMEM70:ATPAF2)) [mitochondrial matrix] activates complex V (ATP5MC3:ATP5IF1:ATP5PO:ATP5MF:F(0) (ATP5ME:MT-ATP8:ATP5PF:MT-ATP6:ATP5PD:ATP5MGL:ATP5PB:ATP5MG):ATP5MC2:F(1) (ATP5F1E:ATP5F1EP2:ATP5F1A:ATP5F1B:ATP5F1D:ATP5F1C):ATP5MC1) [mitochondrial matrix] (PMID 23149385)
184. OXPHOS subunits encoded in mtDNA [mitochondrial matrix] => complex I (NDUFC2:MT-ND4:MT-ND3:NDUFAF1:NDUFV3:NDUFC1:NDUFV1:MT-ND1:MT-ND4L:MT-ND2:Fe-S protein (NDUFS5:NDUFS4:NDUFS2:NDUFS1:NDUFS7:NDUFS6:NDUFS8:NDUFS3):MT-ND6:NDUFV2:alpha subcomplex (NDUFA11:NDUFA1:NDUFA4:NDUFA13:NDUFA12:NDUFA5:NDUFA3:NDUFA2:NDUFA6:NDUFA10 {phosphorylated at S250}:NDUFA9:NDUFA8:NDUFA7):MT-ND5:beta subcomplex (NDUFB6:NDUFB11:NDUFB8:NDUFB4:NDUFB9:NDUFB7:NDUFB2:NDUFB10:NDUFB5:NDUFB3:NDUFB1):NDUFAB1) {active} [mitochondrial matrix] (uncertain step; PMID 23149385)
185. PARK7 {SO2H@C106, active} [mitochondrial matrix] activates complex I (NDUFC2:MT-ND4:MT-ND3:NDUFAF1:NDUFV3:NDUFC1:NDUFV1:MT-ND1:MT-ND4L:MT-ND2:Fe-S protein (NDUFS5:NDUFS4:NDUFS2:NDUFS1:NDUFS7:NDUFS6:NDUFS8:NDUFS3):MT-ND6:NDUFV2:alpha subcomplex (NDUFA11:NDUFA1:NDUFA4:NDUFA13:NDUFA12:NDUFA5:NDUFA3:NDUFA2:NDUFA6:NDUFA10 {phosphorylated at S250}:NDUFA9:NDUFA8:NDUFA7):MT-ND5:beta subcomplex (NDUFB6:NDUFB11:NDUFB8:NDUFB4:NDUFB9:NDUFB7:NDUFB2:NDUFB10:NDUFB5:NDUFB3:NDUFB1):NDUFAB1) {active} [mitochondrial matrix] (PMID 19822128, 23064436)
186. Mt replication (MTPAP:POLG:MTFMT:POLG2) [nucleoid] triggers mtDNA replication [nucleoid] (PMID 23149385)
187. mtDNA replication [nucleoid] activates mitochondrial DNA [nucleoid] (PMID 17227870, 23149385, 17280879)
188. mitochondrial DNA [nucleoid] => mitochondrial tRNAs and rRNA (MT-TS2 mRNA:MT-TF mRNA:MT-TW mRNA:MT-TN mRNA:MT-TL2 mRNA:MT-TS1 mRNA:MT-TQ mRNA:MT-TC mRNA:MT-TH mRNA:MT-RNR1 mRNA:MT-TP mRNA:MT-TL1 mRNA:MT-TR mRNA:MT-TT mRNA:MT-TV mRNA:MT-TE mRNA:MT-TK mRNA:MT-TI mRNA) [nucleoid] (transcription; catalysed by Mt tRNA synthetases (RARS2:DARS2:KARS:AARS2:GARS) [nucleoid]; PMID 23149385)
189. mitochondrial DNA [nucleoid] => mRNA [nucleoid] (transcription; catalysed by mitochondrial transcription [nucleoid]; PMID 23149385)
190. mRNA [nucleoid] + mitochondrial tRNAs and rRNA (MT-TS2 mRNA:MT-TF mRNA:MT-TW mRNA:MT-TN mRNA:MT-TL2 mRNA:MT-TS1 mRNA:MT-TQ mRNA:MT-TC mRNA:MT-TH mRNA:MT-RNR1 mRNA:MT-TP mRNA:MT-TL1 mRNA:MT-TR mRNA:MT-TT mRNA:MT-TV mRNA:MT-TE mRNA:MT-TK mRNA:MT-TI mRNA) [nucleoid] => OXPHOS subunits encoded in mtDNA (CIII (MT-CYB):CI (MT-ND4:MT-ND1:MT-ND5:MT-ND6:MT-ND3:MT-ND2:MT-ND4L):CV (MT-ATP6:MT-ATP8):CIV (MT-CO1:MT-CO3:MT-CO2)) [mitochondrial matrix] (translation; requires mitochondrial translation [nucleoid]; PMID 23149385)
191. succinic acid [mitochondrial matrix] activates TCA cycle [mitochondrial matrix]
192. ROS [mitochondrion] activates PINK1 {active} [mitochondrion] (PMID 17579517)
193. ROS [mitochondrion] activates mt UPR [mitochondrion] (PMID 19023330, 22675361)
194. Mt-dNTP pool (TK2:SUCLA2:DGUOK:SUCLG1:RRM2B) [nucleoid] modulates mtDNA replication [nucleoid] (PMID 23149385)
195. mtDNA repair [nucleoid] => mitochondrial DNA [nucleoid] (catalysed by Mt-DNA repair (ERCC6:POLG:ERCC8) [nucleoid], TFAM [nucleoid]; requires Mt-dNTP pool (TK2:SUCLA2:DGUOK:SUCLG1:RRM2B) [nucleoid]; PMID 17227870, 23149385, 17280879)
196. LONP1 [mitochondrial matrix] => (degraded) (catalysed by HTRA2 {active} [mitochondrial matrix]; PMID 25094062)
197. PINK1 [mitochondrial matrix] => (degraded) (catalysed by LONP1 [mitochondrial matrix]; PMID 24874806)
198. TFAM [mitochondrial matrix] => (degraded) (catalysed by LONP1 [mitochondrial matrix]; PMID 20930118, 23201127)
199. LONP1 [mitochondrial matrix] activates proteolysis [mitochondrial matrix] (PMID 20385539, 21628427)
200. LONP1 [mitochondrial matrix] activates chaperone-mediated protein folding [mitochondrial matrix] (PMID 20385539)
201. proteolysis [mitochondrial matrix] activates mt UPR [mitochondrial matrix] (PMID 20385539)
202. CLPB [mitochondrial matrix] activates chaperone-mediated protein folding [mitochondrial matrix] (PMID 24288463, 20385539, 21628427)
203. HSPD1 [mitochondrial matrix] activates chaperone-mediated protein folding [mitochondrial matrix] (PMID 24288463, 20385539, 21628427)
204. HSPE1 [mitochondrial matrix] activates chaperone-mediated protein folding [mitochondrial matrix] (PMID 24288463, 20385539, 21628427)
205. HSPA9 [mitochondrial matrix] activates chaperone-mediated protein folding [mitochondrial matrix] (PMID 20385539, 21628427)
206. CLPP [mitochondrial matrix] activates proteolysis [mitochondrial matrix] (PMID 20385539, 21628427)
207. mtDNA repair [nucleoid] inhibits mtDNA damage [nucleoid] (PMID 23149385)
208. mtDNA damage [nucleoid] inhibits mtDNA replication [nucleoid] (PMID 23149385)
209. TFAM [nucleoid] activates mitochondrial DNA [nucleoid] (PMID 17280879)
210. TFAM [nucleoid] stimulates mtDNA replication [nucleoid] (PMID 17227870, 17280879)
211. TFAM [nucleoid] triggers mitochondrial transcription [nucleoid] (PMID 12068295, 17227870, 12089513)
212. Mt ribosomal proteins (MRPS22:MRPS16:MRPL3) [nucleoid] triggers mitochondrial translation [nucleoid] (PMID 23149385)
213. nuclear RCC complex (nuclear RCC RNA:PUM1) [neuron] => nuclear RCC complex (nuclear RCC RNA:PUM1) [mitochondrion] (transport; catalysed by TOMM20 [mitochondrion] and PINK1 [neuron]; PMID 25565208)
214. ribosome [ribosome] => ribosome [mitochondrion-attached ribosome] (transport; catalysed by TOMM20 [mitochondrion] and PINK1 [neuron]; PMID 25565208)
215. nuclear RCC complex (nuclear RCC RNA:PUM1) [mitochondrion] + PINK1 [neuron] => nuclear RCC complex (nuclear RCC RNA:PINK1) [mitochondrion] + PUM1 [neuron] (PMID 25565208)
216. nuclear RCC complex (nuclear RCC RNA:PINK1) [mitochondrion] => Respiratory Chain Components [mitochondrion] (translation; catalysed by ribosome [mitochondrion-attached ribosome]; PMID 25565208)
217. nuclear RCC complex (nuclear RCC RNA:PUM1:HNRNPF) [neuron] => nuclear RCC complex (nuclear RCC RNA:PUM1) [neuron] + HNRNPF [neuron] (dissociation; catalysed by PRKN [neuron] and PINK1 [neuron]; PMID 25565208)

Genes: SDHA, SDHB, SDHD, SDHC, HAX1, PARL, FBXW7, PUM1, HNRNPF, PINK1, MEF2D, PPARGC1A, MEF2C, PPARA, ESRRA, YY1, GABPA, NRF1, PRKN, CHCHD2, CYCS, GHITM, ERCC6, POLG, ERCC8, MTPAP, MTFMT, POLG2, MRPS22, MRPS16, MRPL3, TK2, SUCLA2, DGUOK, SUCLG1, RRM2B, TRNS2, TRNF, TRNW, TRNN, TRNL2, TRNS1, TRNQ, TRNC, TRNH, RNR1, TRNP, TRNL1, TRNR, TRNT, TRNV, TRNE, TRNK, TRNI, RARS2, DARS2, KARS1, AARS2, ATP6, ATP8, CYTB, COX1, COX3, COX2, ND4, ND1, ND5, ND6, ND3, ND2, ND4L, NDUFC2, NDUFAF1, NDUFV3, NDUFC1, NDUFV1, NDUFV2, NDUFAB1, UQCRQ, UQCR10, UQCRB, BCS1L, UQCRH, UQCRC1, UQCR11, UQCRC2, UQCRFS1P1, COX5B, COX4I1, COX7A2L, COX7A2, COX7B, COX4I2, COX6A1, COX5A, COX8A, COX7A1, COX7C, COX6A2, NDUFA11, NDUFA1, NDUFA13, NDUFA12, NDUFA5, NDUFA3, NDUFA2, NDUFA6, NDUFA10, NDUFA9, NDUFA8, NDUFA7, NDUFB6, NDUFB11, NDUFB8, NDUFB4, NDUFB9, NDUFB7, NDUFB2, NDUFB10, NDUFB5, NDUFB3, NDUFB1, NDUFS5, NDUFS4, NDUFS2, NDUFS1, NDUFS7, NDUFS6, NDUFS8, NDUFS3, ATP5MC3, ATP5IF1, ATP5PO, ATP5MF, ATP5MC2, ATP5MC1, ATP5F1E, ATP5F1EP2, ATP5F1A, ATP5F1B, ATP5F1D, ATP5F1C, ATP5ME, ATP5PF, ATP5PD, ATP5MGL, ATP5PB, ATP5MG, KCNJ11, KCNJ8, MUL1, VPS26A, VPS26B, VPS35, UQCRFS1, NDUFAF4, NDUFAF2, NDUFAF5, NDUFAF6, NDUFAF3, FOXRED1, ACAD9, SDHAF1, COX10, SCO1, COX14, SURF1, SCO2, TACO1, COX15, FASTKD2, LRPPRC, TMEM70, ATPAF2, BOLA3, ABCB7, NFU1, NUBPL, SIRT1, CLPB, KAT2A, VDAC1, TOMM20, SNCA, TFB1M, HTRA2, NDN, LONP1, SIRT3, UCP2, SLC25A27, PARP1, HSPD1, SLC25A14, IDH3B, COX6C, CAPN1, PARK7, TFAM, TFB2M, TRAP1, HSPE1, IDH3G, CDK5, SOD1, IDH3A, SIRT5, PROX1, CHCHD4, POLRMT, MAPK14, MAPK12, HSPA9, COX6B1, GSK3B, UCP3, CLPP, ZNF746

Small molecules and drugs: FAD, Fe-S cluster, FADH2, iron-sulfur cluster, heme b, ubiquinol, H+, succinic acid, acetyl-CoA, NAD(+), O2, diazoxide, peroxynitrite, hydrogen peroxide, ubiquinone, superoxide, ROS, NO, fumaric acid, myxothiazol, rotenone, K+, unsaturated fatty acid, purine nucleotide, RNS, Tiopronin, NADH, ADP, H2O, Ca2+, ATP, CCCP

Outcomes and processes: mitochondrial biogenesis, mitochondrial depolarization, mitochondrial transport, mitochondrial translation, hypoxia, mt UPR, chaperone-mediated protein folding, proteolysis, UPS, autophagy, membrane permeability, mtDNA damage, mtDNA replication, mitochondrial dysfunction, mitochondrial transcription, fatty acid oxidation, mitochondrial respiratory chain, TCA cycle, DNA damage, NAD depletion, mtDNA repair